Smallbone2013 - Yeast metabolic model with linlog rate law (BioModels BIOMD0000000471): Cyanoamino acid metabolism
Organism: Saccharomyces cerevisiae S288C
1 reaction.
The model assigns no subsystems; reactions are grouped by the KEGG pathway of their KEGG reaction, so a group may be only a fragment of its pathway.

- L-serine + THF <-> 5,10-methylenetetrahydrofolate + L-glycine in the cell. glycine hydroxymethyltransferase, no gene assigned. KEGG R00945.